Text mining of the figure suggests these Homo sapiens genes: HK2, HK3

Caption: A hypothetical model of cytokinin, abscisic acid, and gibberellin signal pathways related to carbohydrate metabolism. Red indicates up-regulated expression, green down-regulated gene expression, gray means no significant difference was observed, and white means this enzyme was not found in this study. The major signaling pathways are indicated by black lines and arrows. Dotted arrowed lines indicate indirect or unconfirmed connections. Blue arrow indicates enlarged image. Cytokinin is perceived by the cytokinin receptor HKs. Cytokinin binding to HKs activates autophosphorylation (P) via AHPs (histidine phosphotransfer proteins) in the cytoplasm. Then type-B Arabidopsis thaliana response regulator (type-B ARR) interacts with the promoter of STAY-GREEN2 (SGR2). The family of START proteins (PYLs) act as ABA receptors. ABA combines with intracellular PYL and type 2C protein phosphatase (PP2C) to form an ABA-PYL-PP2C complex. This complex inhibits the activity of PP2C in an ABA-dependent manner and activates SNF1-related protein kinase 2 families (SnRK2s). Abscisic acid insensitive 4 (ABI4) induces ADP-glucose pyrophosphorylase subunit AGPLs (ApL3) gene expression. The main components of the GA signal pathway include GA receptor (GID1) and DELLA growth inhibitors. The GA-GID1-DELLA complex stimulates the degradation of DELLAs to regulate plant growth. GID1 regulated the transcription of amylase by a number of transcriptional regulatory.
Paper: Uniconazole-induced starch accumulation in the bioenergy crop duckweed (Landoltia punctata) II: transcriptome alterations of pathways involved in carbohydrate metabolism and endogenous hormone crosstalk. Yang Liu, et al. Biotechnol Biofuels. 2015;8:64. PMC4396169, F5
Pathway figure: A hypothetical model of cytokinin, abscisic acid, and gibberellin signal pathways related to carbohydrate metabolism
